hsa-miR-3607-5p
Homo sapiens, DIANA-TarBase

Experimentally supported targets (26):
- BLTP2 (bridge-like lipid transfer protein family member 2)
- C2CD4A (C2 calcium dependent domain containing 4A)
- CNTD1 (cyclin N-terminal domain containing 1)
- CNTRL (centriolin)
- EVI5L (ecotropic viral integration site 5 like)
- FAM168A (family with sequence similarity 168 member A)
- GABARAPL1 (GABA type A receptor associated protein like 1)
- HBP1 (HMG-box transcription factor 1)
- HSPA13 (heat shock protein family A (Hsp70) member 13)
- IFT57 (intraflagellar transport 57)
- ISYNA1 (inositol-3-phosphate synthase 1)
- LMBR1 (limb development membrane protein 1)
- LRIG1 (leucine rich repeats and immunoglobulin like domains 1)
- NCKAP1 (NCK associated protein 1)
- OTUD1 (OTU deubiquitinase 1)
- PTCD1 (pentatricopeptide repeat domain 1)
- RSL1D1 (ribosomal L1 domain containing 1)
- SCG2 (secretogranin II)
- STAT3 (signal transducer and activator of transcription 3)
- SURF4 (surfeit 4)
- TET2 (tet methylcytosine dioxygenase 2)
- TMED9 (transmembrane p24 trafficking protein 9)
- U2SURP (U2 snRNP associated SURP domain containing)
- UBE2W (ubiquitin conjugating enzyme E2 W)
- ZBTB25 (zinc finger and BTB domain containing 25)
- ZDHHC6 (zDHHC palmitoyltransferase 6)
